Organism: Xylella fastidiosa (strain M12)

Sub-pathway: menaquinol from 1,4-dihydroxy-2-naphthoate
Step 2 of 2: Ubiquinone/menaquinone biosynthesis C-methyltransferase UbiE, gene ubiE (Xfasm12_0829), UniProt B0U6V1, EC 2.1.1.163, 2.1.1.201
  a 2-demethylmenaquinol + S-adenosyl-L-methionine = a menaquinol + S-adenosyl-L-homocysteine + H(+) [RHEA:42640]
  a 2-methoxy-6-(all-trans-polyprenyl)benzene-1,4-diol + S-adenosyl-L-methionine = a 5-methoxy-2-methyl-3-(all-trans-polyprenyl)benzene-1,4-diol + S-adenosyl-L-homocysteine + H(+) [RHEA:28286]
  Evidence for the pathway: by sequence model

Pathway: menaquinone biosynthesis (quinol/quinone metabolism) in Xylella fastidiosa (strain M12).
